N-ethylpentylone
Danio rerio, Comparative Toxicogenomics Database, MeSH C000621430

N-ethylpentylone affects the expression of mRNA:
- elavl3, hes1, neurog1, nkx2-5, nppa, tnnt2a (PMID 33667508)

N-ethylpentylone results in increased expression of mRNA:
- fosab, fosb, nppb, th, th2 (PMID 33667508)

Interactions in context:
- Sulpiride inhibits the reaction [N-ethylpentylone results in increased expression of FOSAB mRNA] (PMID 33667508)
- Sulpiride inhibits the reaction [N-ethylpentylone results in increased expression of TH mRNA] (PMID 33667508)
- SCH 23390 inhibits the reaction [N-ethylpentylone results in increased expression of TH2 mRNA] (PMID 33667508)
- Sulpiride inhibits the reaction [N-ethylpentylone results in increased expression of TH2 mRNA] (PMID 33667508)

Effects on cell and tissue processes:
- N-ethylpentylone affects bone development, in Body Regions, Spine (PMID 33667508)
- [N-ethylpentylone affects post-embryonic body morphogenesis] which affects bone development, in Body Regions, Spine (PMID 33667508)
- N-ethylpentylone affects brain development, in Body Regions, Brain (PMID 33667508)
- [N-ethylpentylone affects post-embryonic body morphogenesis] which affects brain development, in Body Regions, Brain (PMID 33667508)
- N-ethylpentylone affects embryo development, in Embryo, Nonmammalian (PMID 33667508)
- N-ethylpentylone affects hatching, in Embryo, Nonmammalian (PMID 33667508)
- N-ethylpentylone affects heart development, in Body Regions, Heart (PMID 33667508)
- [N-ethylpentylone affects post-embryonic body morphogenesis] which affects heart development, in Body Regions, Heart (PMID 33667508)
- N-ethylpentylone affects post-embryonic body morphogenesis, in Body Regions (PMID 33667508)
- N-ethylpentylone affects post-embryonic body morphogenesis, in Jaw (PMID 33667508)
- N-ethylpentylone affects post-embryonic body morphogenesis, in Yolk Sac (PMID 33667508)
- N-ethylpentylone affects regulation of heart rate, in Embryo, Nonmammalian, Heart (PMID 33667508)
- N-ethylpentylone affects regulation of heart rate, in Heart (PMID 33667508)
- Propranolol affects the reaction [N-ethylpentylone affects regulation of heart rate], in Heart (PMID 33667508)
- SCH 23390 affects the reaction [N-ethylpentylone affects regulation of heart rate], in Heart (PMID 33667508)
- Sulpiride affects the reaction [N-ethylpentylone affects regulation of heart rate], in Heart (PMID 33667508)
- N-ethylpentylone affects swimming behavior (PMID 33667508)
- SCH 23390 affects the reaction [N-ethylpentylone affects swimming behavior] (PMID 33667508)
